Dual Function of Par3 in Tumorigenesis
Dual Function of Par3 in Tumorigenesis. Tao Lv, et al. Front Oncol. 2022;12:915957. PMC9305838, F3

The function of Par3 in tumor suppression. The loss of Par3 in tumor cells is related to the abnormal expression of some important genes, such as P-cadherin, Snail1, and MMP9, and the abnormal regulation of some signaling pathways, such as the Stat3, Tiam1/Rac1, and Notch signaling pathways. The loss of Par3 also leads to the dissociation of the Par3/Merlin/Lats1 complex, leading to decreased Hippo pathway signaling and enhanced nuclear translocation of Yap, resulting in the transcriptional activation of Ki-67 and Sox2. The phosphorylation of Par-6, which is regulated by TGF-β1, can recruit the ubiquitin ligase Smurf1 to the receptor and lead to the localized degradation of RhoA GTPase, thereby leading to the disruption of the tight junction.

Automatic matches of the figure's words to Homo sapiens gene names (unchecked): RHOA, SMURF1, LATS1, SOX2, APC, STAT3, RAC1, TIAM1
Automatic matches of the figure's words to Mus musculus gene names (unchecked): Rhoa, Smurf1, Lats1, Sox2, Apc, Apk, Stat3, Rac1, Tiam1
